AMP biosynthesis via salvage pathway in Neisseria animalis

Class: Purine metabolism

Sub-pathway: AMP from ADP
Step 1 of 1: Adenylate kinase, gene adk, UniProt Q59591, EC 2.7.4.3
  AMP + ATP = 2 ADP [RHEA:12973]
  Location: Cytoplasm
  Function: Catalyzes the reversible transfer of the terminal phosphate group between ATP and AMP. Plays an important role in cellular energy homeostasis and in adenine nucleotide metabolism.
  Evidence for the pathway: by sequence model
